Reaction: alpha-maltotriose (MNXM1104527) + alpha,alpha-trehalose (MNXM1364185) = Maltotriosyltrehalose (MNXM148338) + H2O (WATER)
Not balanced or not checked.

The same reaction in each source database:
- BiGG: Maltotriose C18H32O16 + Trehalose = H2O H2O + Maltotriosyltrehalose

Names: Maltooligosyltrehalose trehalohydrolase (maltotriosyltrehalose)

Source identifiers: BiGG MOTH2
MetaNetX MNXR101707
